Curated chemical-gene interactions, Comparative Toxicogenomics Database
Organism: Aedes aegypti

Effects on cell and tissue processes:
- [Piperonyl Butoxide results in increased response to insecticide] which results in increased susceptibility to the compound, in Body Regions (PMID 28742096)

Compound: bendiocarb (MeSH C007725)
